a 3-oxooctanoyl-[acp domain within a fatty acid synthase] (cpd48486) in ModelSEED biochemistry

formula C22H38N3O10PR2S, charge 0; SMILES *[NH2+][C@@H](COP(=O)([O-])OCC(C)(C)[C@@H](O)C(=O)NCCC(=O)NCCSC(=O)CC(=O)CCCCC)C(*)=O

MetaCyc 3-Oxo-octanoyl-TYPE-I-FAS-ACPs

Formed in:
- H+ + Malonyl-CoA + a hexanoyl-[acp domain within a fatty acid synthase] <=> CoA + CO2 + a 3-oxooctanoyl-[acp domain within a fatty acid synthase] (rxn57623)
- NADP + a (3R)-3-hydroxyoctanoyl-[acp domain within a fatty acid synthase] <=> NADPH + H+ + a 3-oxooctanoyl-[acp domain within a fatty acid synthase] (rxn57905)